1-hexadecanoyl-2-(9Z-octadecenoyl)-sn-glycero-3-phospho-(1'-sn-glycerol) + H2O = 2-(9Z-octadecenoyl)-sn-glycero-3-phospho-(1'-sn-glycerol) + hexadecanoate + H(+)
Rhea reaction RHEA:74103

Left side:
- 1-hexadecanoyl-2-(9Z-octadecenoyl)-sn-glycero-3-phospho-(1'-sn-glycerol) [1-palmitoyl-2-oleoyl-sn-glycero-3-phospho-(1'-sn-glycerol)(1−)]: CHEBI:72841; formula C40H76O10P, charge -1; SMILES CCCCCCCC/C=C\CCCCCCCC(=O)O[C@H](COC(=O)CCCCCCCCCCCCCCC)COP(=O)([O-])OC[C@@H](O)CO
- H2O [water]: CHEBI:15377; formula H2O, charge 0; SMILES O
Right side:
- 2-(9Z-octadecenoyl)-sn-glycero-3-phospho-(1'-sn-glycerol) [2-oleoyl-sn-glycero-3-phospho-(1'-sn-glycerol)]: CHEBI:141490; formula C24H46O9P, charge -1; SMILES CCCCCCCC/C=C\CCCCCCCC(=O)O[C@H](CO)COP(=O)([O-])OC[C@@H](O)CO
- hexadecanoate: CHEBI:7896; formula C16H31O2, charge -1; SMILES CCCCCCCCCCCCCCCC(=O)[O-]
- H(+) [hydron]: CHEBI:15378; formula H, charge 1; SMILES [H+]
Reaction SMILES (left to right): CCCCCCCC/C=C\CCCCCCCC(=O)O[C@H](COC(=O)CCCCCCCCCCCCCCC)COP(=O)([O-])OC[C@@H](O)CO.[H]O[H]>>CCCCCCCC/C=C\CCCCCCCC(=O)O[C@H](CO)COP(=O)([O-])OC[C@@H](O)CO.CCCCCCCCCCCCCCCC(=O)[O-].[H+]
Status: approved, chemically balanced.
Gene Ontology function: GO:0008970 glycerophospholipid phospholipase A1 activity
Specific form of: a 1,2-diacyl-sn-glycero-3-phospho-(1'-sn-glycerol) + H2O = 2-acyl-sn-glycero-3-phospho-(1'-sn-glycerol) + a fatty acid + H(+) (RHEA:67428)

Enzymes curated in Swiss-Prot (8 proteins, 5 organisms):
- Homo sapiens (Human): PLA2G15, Lysosomal phospholipase A and acyltransferase (Q8NCC3; physiological direction left-to-right; experimental; PMID:36823305); DDHD1, Phospholipase DDHD1 (Q8NEL9; physiological direction left-to-right; by similarity)
- Mus musculus (Mouse): Ddhd1, Phospholipase DDHD1 (Q80YA3; physiological direction left-to-right; experimental; PMID:30221923); Pla2g15, Lysosomal phospholipase A and acyltransferase (Q8VEB4; physiological direction left-to-right; by similarity)
- Bos taurus (Bovine): DDHD1, Phospholipase DDHD1 (O46606; physiological direction left-to-right; by similarity); PLA2G15, Lysosomal phospholipase A and acyltransferase (Q8WMP9; physiological direction left-to-right; by similarity)
- Canis lupus familiaris (Dog) (Canis familiaris): PLA2G15, Lysosomal phospholipase A and acyltransferase (Q6XPZ3; physiological direction left-to-right; by similarity)
- Rattus norvegicus (Rat): Pla2g15, Lysosomal phospholipase A and acyltransferase (Q675A5; physiological direction left-to-right; by similarity)

Literature: PMID:36823305, PMID:30221923
